Beta-2-glycoprotein 1 (gene APOH, UniProt P17690, BMDBP01379)

Organism: Bos taurus
Type: enzyme
General function: Involved in heparin binding
Specific function: Binds to various kinds of negatively charged substances such as heparin, phospholipids, and dextran sulfate. May prevent activation of the intrinsic blood coagulation cascade by binding to phospholipids on the surface of damaged cells.

Associated metabolites
Heparin